Pathway: urea degradation
Organism: Staphylococcus aureus (strain NCTC 8325 / PS 47)

Class: Nitrogen metabolism

Sub-pathway: CO(2) and NH(3) from urea (urease route)
Step 1 of 1: Urease subunit gamma, gene ureA (SAOUHSC_02558), UniProt Q2FVW5, EC 3.5.1.5
  urea + 2 H2O + H(+) = hydrogencarbonate + 2 NH4(+) [RHEA:20557]
  Location: Cytoplasm
  Evidence for the pathway: by sequence model
Step 1 of 1: Urease subunit beta, gene ureB (SAOUHSC_02559), UniProt Q2G2K6, EC 3.5.1.5
  urea + 2 H2O + H(+) = hydrogencarbonate + 2 NH4(+) [RHEA:20557]
  Location: Cytoplasm
  Evidence for the pathway: by sequence model
Step 1 of 1: Urease subunit alpha, gene ureC (SAOUHSC_02561), UniProt Q2G2K5, EC 3.5.1.5
  urea + 2 H2O + H(+) = hydrogencarbonate + 2 NH4(+) [RHEA:20557]
  Cofactors: Ni cation
  Location: Cytoplasm
  Evidence for the pathway: by sequence model
